Reaction: (S)-mevalonolactone [side 1] = (S)-mevalonolactone [side 2]
Mass and charge balanced. Transport between compartments.

The same reaction in each source database:
- BiGG: Mevalonate-Lactone [model boundary] = Mevalonate-Lactone [extracellular]
- BiGG: Mevalonate-Lactone [extracellular] = Mevalonate-Lactone [cytosol]
- VMH: Mevalonate-Lactone [cytosol] => Mevalonate-Lactone [extracellular]

Names: Exchange of Mevalonate-Lactone; Transport of Mevalonate-Lactone

Source identifiers: BiGG EX_mvlac_e, BiGG MVLACte, VMH MVLACte
MetaNetX MNXR156936
